Oxygen
Micropogonias undulatus, Comparative Toxicogenomics Database, MeSH D010100

Oxygen deficiency results in increased expression of mRNA:
- EPAS1, IL1B (PMID 22815834)

Oxygen deficiency results in decreased expression of mRNA:
- CYP1A (PMID 22815834)

Oxygen deficiency results in decreased expression of protein:
- CYP1A (PMID 22815834)

Oxygen deficiency results in increased expression of protein:
- NOS3 (PMID 22815834)

Interactions in context:
- Vitamin E inhibits the reaction [Oxygen deficiency results in increased expression of EPAS1 mRNA] (PMID 22815834)
- Vitamin E inhibits the reaction [Oxygen deficiency results in increased expression of IL1B mRNA] (PMID 22815834)
- Vitamin E inhibits the reaction [Oxygen deficiency results in increased expression of NOS3 protein] (PMID 22815834)
